k31 (ZFIN:ZDB-GENE-080515-1)
GO-CAM causal activity model. Organism: Danio rerio.

Other statements:
- k31 (located in cytoplasm) [direct assay: PMID 18366661]